Diagram of regulatory mechanism of renin-angiotensin system (RAS)
Role of Renin-Angiotensin System in Acute Lung Injury Caused by Viral Infection. Yan-Lei Gao, et al. Infect Drug Resist. 2020;13:3715-3725. PMC7585866, Figure 1

Diagram of regulatory mechanism of renin-angiotensin system (RAS). The classical RAS pathway begins with the conversion of angiotensinogen (AGT) to an inactive decapeptide precursor angiotensin I (Ang I) through the action of renin. Ang I is further recognized and cleaved by angiotensin converting enzyme (ACE) to produce active octapeptide angiotensin II (Ang II). Ang II is the key biological peptide of RAS which has various physiological regulatory effects. It acts mainly through the combination of type 1 angiotensin II receptor (AT1R) to constrict blood vessels, raise blood pressure, promote inflammation, and promote fibrosis and apoptosis. It can also bind to AT2, AT3, and AT4 receptors, and plays different physiological roles. In addition, angiotensin converting enzyme 2 (ACE2) can cleave Ang I C-terminal peptide to produce inactive Ang (1-9), then Ang (1-9) can be hydrolyzed by ACE and other peptidases to produce active Ang (1-7). ACE2 can also directly cleave Ang II to form Ang (1-7). Ang (1-7) binds to the Mas receptor (MasR) and exerts physiological functions that are contrary to Ang II, including vasodilation, lower blood pressure, anti-inflammation, anti-oxidative stress, anti-fibrosis, etc. These form two main functional axes of RAS. Ala-Ang (1-7) is produced when the aspartate at the amino terminal of Ang (1-7) is replaced by alanine. It can bind to the new receptor Mas-related G protein-coupled receptor D (MrgD) and protect against hypertension, inflammation, and lung damage. Furthermore, ACEI and ARB can protect against RAS imbalance by inhibiting the conversion of Ang I to Ang II and the binding of Ang II to the AT1R, respectively. We also showed that some viral infections can interfere with the function of RAS, leading to acute lung injury (ALI) and even acute respiratory distress syndrome (ARDS).

Candidate Homo sapiens genes, from OCR of the figure and alias matching: AGT, ACE2, ACE
